PrpR regulon
Acinetobacter sp. ADP1, RegPrecise 3

Biological process: Methylcitrate utilization
Effector: 2-methylcitrate
Regulator family: GntR/Others
Regulator locus tag: ACIAD2759
Regulog: PrpR - Moraxellaceae
Regulator type: Transcription factor
Regulation mode: repressor
Size: 4 genes in 1 operons
Method: comparative genomics reconstruction; positions are relative to the first gene's start codon

Regulated operons:
Operon prpR-prpB-prpC-acnD
  Sites: ATTGTCAACAAT at -142 (score 5.4); ATTGTCGACAAT at -12 (score 5.8)
  prpR (ACIAD2759): Propionate catabolism transcriptional regulator, GntR family
  prpB (ACIAD2758): Methylisocitrate lyase (EC 4.1.3.30)
  prpC (ACIAD2756): 2-methylcitrate synthase (EC 2.3.3.5)
  acnD (ACIAD2755): Aconitate hydratase, predicted 2-methylcitrate dehydratase FeS dependent (EC 4.2.1.79)
